A KEGG ortholog group

[Reactions catalysed]
Triuret + H2O <=> 1-Carboxybiuret + Ammonia (R13636)

[Pathways]
Atrazine degradation (map00791)
Metabolic pathways (map01100)
Microbial metabolism in diverse environments (map01120)

The ortholog described above: triuret hydrolase
KEGG ortholog K28691
Symbol: trtA
EC: 3.5.1.-

[Cross-references]
COG: COG1335

[References]
Tassoulas LJ et al. Discovery of an ultraspecific triuret hydrolase (TrtA) establishes the triuret biodegradation pathway. J Biol Chem 296:100055 (2021) PMID:33172891
